3beta-hydroxysteroid-4alpha-carboxylate 3-dehydrogenase (decarboxylating)
Rhea reaction RHEA:33447

Enzyme classification: EC 1.1.1.170, 3beta-hydroxysteroid-4alpha-carboxylate 3-dehydrogenase (decarboxylating)
Equation: 4beta-methylzymosterol-4alpha-carboxylate + NADP(+) = 3-dehydro-4-methylzymosterol + CO2 + NADPH
Participants:
- 4beta-methylzymosterol-4alpha-carboxylate [4β-methylzymosterol-4α-carboxylate]: CHEBI:64925; formula C29H45O3, charge -1; SMILES CC(C)=CCC[C@@H](C)[C@H]1CC[C@H]2C3=C(CC[C@]12C)[C@@]1(C)CC[C@H](O)[C@@](C)(C(=O)[O-])[C@@H]1CC3
- NADP(+) [NADP(3−)]: CHEBI:58349; formula C21H25N7O17P3, charge -3; SMILES NC(=O)c1ccc[n+]([C@@H]2O[C@H](COP(=O)([O-])OP(=O)([O-])OC[C@H]3O[C@@H](n4cnc5c(N)ncnc54)[C@H](OP(=O)([O-])[O-])[C@@H]3O)[C@@H](O)[C@H]2O)c1
- 3-dehydro-4-methylzymosterol: CHEBI:50593; formula C28H44O, charge 0; SMILES CC(C)=CCC[C@@H](C)[C@H]1CC[C@H]2C3=C(CC[C@]12C)[C@@]1(C)CCC(=O)C(C)[C@@H]1CC3
- CO2 [carbon dioxide]: CHEBI:16526; formula CO2, charge 0; SMILES O=C=O
- NADPH [NADPH(4−)]: CHEBI:57783; formula C21H26N7O17P3, charge -4; SMILES NC(=O)C1=CN([C@@H]2O[C@H](COP(=O)([O-])OP(=O)([O-])OC[C@H]3O[C@@H](n4cnc5c(N)ncnc54)[C@H](OP(=O)([O-])[O-])[C@@H]3O)[C@@H](O)[C@H]2O)C=CC1
Reaction SMILES (left to right): [H][C@@]12CCC3=C(CC[C@@]4(C)[C@@]3([H])CC[C@]4([H])[C@H](C)CCC=C(C)C)[C@@]1(C)CC[C@H](O)[C@@]2(C)C(=O)[O-].NC(=O)C1=CC=C[N+]([C@@H]2O[C@H](COP(=O)([O-])OP(=O)([O-])OC[C@H]3O[C@@H](N4C=NC5=C4N=CN=C5N)[C@H](OP(=O)([O-])[O-])[C@@H]3O)[C@@H](O)[C@H]2O)=C1>>[H][C@@]12CC[C@]([H])([C@H](C)CCC=C(C)C)[C@@]1(C)CCC1=C2CC[C@@]2([H])C(C)C(=O)CC[C@]12C.O=C=O.NC(=O)C1=CN([C@@H]2O[C@H](COP(=O)([O-])OP(=O)([O-])OC[C@H]3O[C@@H](N4C=NC5=C4N=CN=C5N)[C@H](OP(=O)([O-])[O-])[C@@H]3O)[C@@H](O)[C@H]2O)C=CC1
Status: approved, chemically balanced.
Gene Ontology function: GO:0000252 3-beta-hydroxysteroid dehydrogenase [NAD(P)+]/C4-decarboxylase activity
Cross-references: MetaCyc RXN66-313; KEGG R07494
Specific form of: a 3beta-hydroxysteroid-4alpha-carboxylate + NADP(+) = a 3-oxosteroid + CO2 + NADPH (RHEA:34771)

Enzymes curated in Swiss-Prot (7 proteins, 7 organisms):
- Candida albicans (strain SC5314 / ATCC MYA-2876) (Yeast): ERG26, Sterol-4-alpha-carboxylate 3-dehydrogenase ERG26, decarboxylating (Q5A1B0; physiological direction left-to-right; experimental; PMID:12702354)
- Mus musculus (Mouse): Nsdhl, Sterol-4-alpha-carboxylate 3-dehydrogenase, decarboxylating (Q9R1J0; physiological direction left-to-right; experimental; PMID:14567972)
- Saccharomyces cerevisiae (strain ATCC 204508 / S288c) (Baker's yeast): ERG26, Sterol-4-alpha-carboxylate 3-dehydrogenase ERG26, decarboxylating (P53199; physiological direction left-to-right; experimental; PMID:9811880)
- Bos taurus (Bovine): NSDHL, Sterol-4-alpha-carboxylate 3-dehydrogenase, decarboxylating (Q3ZBE9; physiological direction left-to-right; by similarity)
- Homo sapiens (Human): NSDHL, Sterol-4-alpha-carboxylate 3-dehydrogenase, decarboxylating (Q15738; physiological direction left-to-right; by similarity)
- Rattus norvegicus (Rat): Nsdhl, Sterol-4-alpha-carboxylate 3-dehydrogenase, decarboxylating (Q5PPL3; physiological direction left-to-right; by similarity)
- Schizosaccharomyces pombe (strain 972 / ATCC 24843) (Fission yeast): erg26, Sterol-4-alpha-carboxylate 3-dehydrogenase erg26, decarboxylating (O43050; physiological direction left-to-right; by similarity)

Literature: PMID:23583456, PMID:16246076
